S1P from lymphatic endothelial cells (LEC) is secreted in a SPNS2-dependent manner, promoting naive T-cell survival via S1P1
S1P: the elixir of life for naive T cells. Michaël Pérès, et al. Cell Mol Immunol. 2018 Jul;15(7):657-659. PMC6123403, F1

S1P from lymphatic endothelial cells (LEC) is secreted in a SPNS2-dependent manner, promoting naive T-cell survival via S1P1. Sphingosine kinases (SK) 1/2 transform sphingosine into S1P, which is secreted by LEC through the specific transporter SPNS2. S1P can be dephosphorylated by S1P phosphatases 1/2 (SPPases) or irreversibly degraded into phosphoethanolamine (PE) and hexadecenal by S1P lyase (SPL). Inhibition of SPL by DOP (deoxypyridoxine) increases the level of S1P in lymph nodes. S1P binds to S1P1 expressed by naive T cells, which then survive most likely upon activation of the AKT pathway. SPNS2 or S1P1 deficiency impairs this signaling, inducing loss of mitochondria and subsequent apoptosis. Mechanistically, PINK1 accumulates in mitochondria and induces ubiquitinylation of mitochondrial proteins, leading to mitophagy. Overexpression of Bcl-2 counteracts apoptosis induced by the loss of S1P/S1P1 signaling. Bcl-2, B cell lymphoma 2; PINK1, PTEN-induced putative kinase 1; S1P, sphingosine-1-phosphate; S1P1, S1P receptor 1; Ubq, Ubiquitin.
